Branched-chain-amino-acid aminotransferase, mitochondrial (gene BCAT2, UniProt Q5EA40, BMDBP00227, locus 18q24)

Organism: Bos taurus
Type: enzyme
EC: 2.6.1.42
General function: Amino acid transport and metabolism
Specific function: Catalyzes the first reaction in the catabolism of the essential branched chain amino acids leucine, isoleucine, and valine. May also function as a transporter of branched chain alpha-keto acids (By similarity).

Reactions
L-Valine + Oxoglutaric acid => Alpha-ketoisovaleric acid + L-Glutamic acid
L-Leucine + Oxoglutaric acid => Ketoleucine + L-Glutamic acid
L-Isoleucine + Oxoglutaric acid => 3-Methyl-2-oxovaleric acid + L-Glutamic acid

Associated metabolites
L-Glutamic acid; L-Isoleucine; Oxoglutaric acid; L-Leucine; L-Valine; Pyridoxal 5'-phosphate